Ortholog: mitogen-activated protein kinase kinase kinase kinase 4
KEGG ortholog K04407
Symbol: MAP4K4, HGK
EC: 2.7.11.1

[Pathways]
* MAPK signaling pathway (map04010)

[Functional classification]
* KEGG Orthology (KO) > Brite Hierarchies > Protein families: metabolism > Protein kinases
* Enzymes > 2. Transferases > 2.7  Transferring phosphorus-containing groups > 2.7.11  Protein-serine/threonine kinases > 2.7.11.1  non-specific serine/threonine protein kinase
* Protein kinases > Serine/threonine kinases: STE group > STE20 family

[Genes in model organisms]
* Homo sapiens (human): MAP4K4
* Mus musculus (house mouse): Map4k4
* Rattus norvegicus (rat): Map4k4
* Danio rerio (zebrafish): si:zfos-2326c3.2

[References]
* Yao Z et al. A novel human STE20-related protein kinase, HGK, that specifically activates the c-Jun N-terminal kinase signaling pathway. J Biol Chem 274:2118-25 (1999) PMID:9890973
